Relations of Homo sapiens 5-oxoprolinate in Recon X, through Pathway Commons
Pathway Commons derived these pairs by rule from the database's reactions. Any PMIDs belong to those reactions, and may not test the pair.

5-oxoprolinate is produced from L-gamma-glutamyl-L-cysteinate(1-) [PMID 6137189]; protirelin [PMID 10491199].
5-oxoprolinate is used to produce L-glutamate(1-) [PMID 9751079]; protirelin [PMID 10491199].
5-oxoprolinate reacts with L-alpha-aminobutyric acid [PMID 2570694, 6150932]; glutathionate(1-) [PMID 2570694, 6150932].